Reaction: 1,2-Diacyl-sn-glycerol(18:2(9Z,12Z)/20:5(5Z,8Z,11Z,14Z,17Z)) + 1D-myo-inositol 1,4,5-trisphosphate = 1-Phosphatidyl-1D-myo-inositol 4,5-bisphosphate(18:2(9Z,12Z)/20:5(5Z,8Z,11Z,14Z,17Z)) + H2O
Not balanced or not checked.
Compounds:
- 1,2-Diacyl-sn-glycerol(18:2(9Z,12Z)/20:5(5Z,8Z,11Z,14Z,17Z)) (MNXM1091559; biggM:12dgr182n6205n3)
- 1D-myo-inositol 1,4,5-trisphosphate (MNXM1103971; chebi:203600), C6H9O15P3, charge -6, SMILES O=P([O-])([O-])O[C@@H]1[C@H](O)[C@H](O)[C@@H](OP(=O)([O-])[O-])[C@H](OP(=O)([O-])[O-])[C@H]1O
- 1-Phosphatidyl-1D-myo-inositol 4,5-bisphosphate(18:2(9Z,12Z)/20:5(5Z,8Z,11Z,14Z,17Z)) (MNXM1093657; biggM:pail45p182n6205n3)
- H2O (WATER; mnx:WATER), H2O, charge 0, SMILES [H]O[H]

The same reaction in each source database:
- BiGG: H+ + 1D myo Inositol 1 4 5 trisphosphate C6H9O15P3 + 1,2-Diacyl-sn-glycerol(18:2(9Z,12Z)/20:5(5Z,8Z,11Z,14Z,17Z)) = H2O H2O + 1-Phosphatidyl-1D-myo-inositol 4,5-bisphosphate(18:2(9Z,12Z)/20:5(5Z,8Z,11Z,14Z,17Z))

Names: Phosphatidylinositol specific phospholipase C (18:2(9Z,12Z)/20:5(5Z,8Z,11Z,14Z,17Z))

Source identifiers: BiGG PIPLC_LNA_EPA_c
MetaNetX MNXR160825
